TDRD1: innate immunity interactions
Curated in InnateDB. Organism: Homo sapiens.

- BMI1 physically associates with TDRD1 (physical association). coimmunoprecipitation, epithelial cell, prostate gland, PMID 24457600